KIF13B
Organism: Homo sapiens
Identifier: Q9NQT8
Protein name: Kinesin-like protein KIF13B

Regulation collected from pathway and interaction resources:
MARK2 (Serine/threonine-protein kinase MARK2) inhibits KIF13B [HINT, PhosphoSite, REACH, SIGNOR, Sparser, dbPTM, iPTMnet; PMID 19615732, 20194617, 24244223, 17525332, 19690332]
CDK5 (Cyclin-dependent kinase 5) inhibits KIF13B [REACH, RLIMS-P, SIGNOR, Sparser, iPTMnet; PMID 23077056, 25257900, 27512725, 28918744]
ATM (Serine-protein kinase ATM) acts on KIF13B [SPIKE; PMID 17525332]
AR (Androgen receptor) regulates transcription of KIF13B [HTRIdb; PMID 20610535]
FOXP3 (Forkhead box protein P3) regulates transcription of KIF13B [HTRIdb; PMID 20554955]
Phosphorylation at Thr506 by CDK5 [REACH, RLIMS-P, SIGNOR, Sparser; PMID 23077056, 25257900, 27512725, 28918744]
Phosphorylation at Ser1381 by MARK2 [PhosphoSite, REACH, SIGNOR, Sparser, dbPTM; PMID 20194617, 24244223]
Phosphorylation at Ser1410 by MARK2 [PhosphoSite, REACH, SIGNOR, Sparser, dbPTM; PMID 20194617, 24244223, 17525332, 19690332]
Binding partners, no direction known: ADAP1 [DIP, HINT, IntAct, Wang; PMID 21057110]; DLG1 [HPRD, SPIKE; PMID 10859302, 17145710]; DLG4 [HPRD, SPIKE; PMID 10859302, 17145710]

Intercellular roles and location: intracellular